MntR regulon
Bacillus amyloliquefaciens FZB42, RegPrecise 3

Biological process: Manganese homeostasis
Effector: Manganese ion, (Mn2+)
Regulator family: DtxR
Regulator locus tag: RBAM_022840
Regulog: MntR - Bacillales
Regulator type: Transcription factor
Regulation mode: repressor (activator)
Size: 1 genes in 1 operons
Method: comparative genomics reconstruction; positions are relative to the first gene's start codon

Regulated operons:
Operon mntH
  Site: TAATTTGCATCTAGGAAACTTT at -65 (score 5.7)
  mntH (RBAM_004660): Manganese transport protein MntH
